ANP32A-APEX1-HMG2-NME1-SET complex
Homo sapiens, CORUM

Functions: DNA modification; apoptotic process
Cell line: Jurkat cells
Purification: anti tag coimmunoprecipitation; molecular sieving
Reference: PMID 12628186

Subunits (5):
- APEX1 (apurinic/apyrimidinic endodeoxyribonuclease 1): DNA repair nuclease/redox regulator APEX1
- SET (SET nuclear proto-oncogene): Protein SET
- NME1 (NME/NM23 nucleoside diphosphate kinase 1): Nucleoside diphosphate kinase A
- HMGB2 (high mobility group box 2): High mobility group protein B2
- ANP32A (acidic nuclear phosphoprotein 32 family member A): Acidic leucine-rich nuclear phosphoprotein 32 family member A
